A biochemical reaction

## Equation
D-Alanine + 2-Oxoglutarate <=> Pyruvate + D-Glutamate

## Compounds
- Pyruvate (C00022, C3H4O3)
- 2-Oxoglutarate (C00026, C5H6O5)
- D-Alanine (C00133, C3H7NO2)
- D-Glutamate (C00217, C5H9NO4)

## Substrate-product pairs
- 2-Oxoglutarate / D-Glutamate (RC00006)
- Pyruvate / D-Alanine (RC00008)

## Pathways
- D-Amino acid metabolism (map00470)
- Metabolic pathways (map01100)

The reaction described above: D-alanine:2-oxoglutarate aminotransferase
KEGG reaction R01148

## Enzymes
- D-amino-acid transaminase (EC 2.6.1.21)

## Orthologs
- D-alanine transaminase (dat, K00824)

## Cross-references
- RHEA: 15872
